MNXR164906: phospholipase A2

Reaction: an N-acylphosphatidylethanolamine + H2O = a fatty acid + an N-acyl-2-lysophosphatidylethanolamine
Not balanced or not checked.
Compounds:
- an N-acylphosphatidylethanolamine (MNXM739010; metacycM:N-Acylphosphatidylethanolamines), C8H10NO9P*3, charge -1, SMILES [*]C(=O)NCCOP(=O)([O-])OC[C@@H](COC([*])=O)OC([*])=O
- H2O (WATER; mnx:WATER), H2O, charge 0, SMILES [H]O[H]
- a fatty acid (MNXM739618; metacycM:Fatty-Acids), CO2*, charge -1, SMILES [*]C(=O)[O-]
- an N-acyl-2-lysophosphatidylethanolamine (MNXM743946; metacycM:N-Acyl-2-lyso-PE), C7H11NO8P*2, charge -1, SMILES [*]C(=O)NCCOP(=O)([O-])OC[C@H](O)COC([*])=O
EC numbers: 3.1.1.4 (phospholipase A2)

The same reaction in each source database:
- MetaCyc RXN-20558: an N-acylphosphatidylethanolamine + H2O => an N-acyl-2-lysophosphatidylethanolamine + a fatty acid + H+
